# YjdR regulon

Organism: Streptococcus agalactiae 2603V/R
Source: RegPrecise 3
Regulator type: Transcription factor
Size: 3 genes in 2 operons
Method: comparative genomics reconstruction; positions are relative to the first gene's start codon

Regulated operons:
- yjdR. Site: ATAGTTCTCACGGTAACTAT at -35 (score 6.4). Genes: yjdR (SAG1332): Predicted multidrug resistance transcriptional regulator, MarR family.
- yjdE-yjdF. Site: ATAGTTCTCACGATAACTAA at -144 (score 6.6). Genes: yjdE (SAG1707): Predicted drug resistance transporter, EmrB/QacA family; yjdF (SAG1706): Conserved hypothetical protein.

Biological process: Multidrug resistance
Regulator family: MarR
Regulator locus tag: SAG1332
Regulog: YjdR - Streptococcaceae
